Organism: Nitratidesulfovibrio vulgaris (strain DP4) (Desulfovibrio vulgaris)

Sub-pathway: (R)-pantoate from 3-methyl-2-oxobutanoate
Step 1 of 2: 3-methyl-2-oxobutanoate hydroxymethyltransferase, gene panB (Dvul_0789), UniProt A1VBJ4, EC 2.1.2.11
  (6R)-5,10-methylene-5,6,7,8-tetrahydrofolate + 3-methyl-2-oxobutanoate + H2O = 2-dehydropantoate + (6S)-5,6,7,8-tetrahydrofolate [RHEA:11824]
  Cofactors: Mg(2+)
  Location: Cytoplasm
  Function: Catalyzes the reversible reaction in which hydroxymethyl group from 5,10-methylenetetrahydrofolate is transferred onto alpha-ketoisovalerate to form ketopantoate.
  Evidence for the pathway: by sequence model

Sub-pathway: (R)-pantothenate from (R)-pantoate and beta-alanine
Step 1 of 1: Pantothenate synthetase, gene panC (Dvul_0787), UniProt A1VBJ2, EC 6.3.2.1
  (R)-pantoate + beta-alanine + ATP = (R)-pantothenate + AMP + diphosphate + H(+) [RHEA:10912]
  Location: Cytoplasm
  Evidence for the pathway: by sequence model

Pathway: (R)-pantothenate biosynthesis (cofactor biosynthesis) in Nitratidesulfovibrio vulgaris (strain DP4) (Desulfovibrio vulgaris).
